Automatic matches of the figure's words to Homo sapiens gene names (unchecked): POTED, WDTC1, GSR, SDHB, SELENON, CIC

Caption: Schematic representation of the sensory, protective, and regulatory mechanisms triggered by environmental low pH conditions in E. coli (A) and L. monocytogenes (B). Red arrows represent upregulated (+) or downregulated (−) gene expression modulated by either periplasmic or cytoplasmic acidic pH. Decarboxylation and deamination reactions (represented by blue arrows) consume a proton (H+) and produce CO2, or produce ammonia (NH3), respectively. Ammonia can accept protons and yield ammonium (NH4+), thus contributing to pH homeostasis. (A) EvgS is thought to act as the periplasmic acidic pH sensor in E. coli and is responsible for the initiation of a complex signal transduction pathway that activates GadE and ultimately results in the upregulation of acid tolerance mechanisms. (B) It is hypothesized that the stressosome acts as the cytoplasmic pH sensor in L. monocytogenes and is responsible for the initiation of a signal transduction pathway that results in the release of σB and upregulation of the general stress response regulon (GSR).
Paper: Comparative Review of the Responses of Listeria monocytogenes and Escherichia coli to Low pH Stress. Talia Arcari, et al. Genes (Basel). 2020 Nov;11(11):1330. PMC7698193, F1a
Pathway figure: Comparative Review of the Responses of Listeria monocytogenes and Escherichia coli to Low pH Stress
